Pathway figure: PK11195 Protects From Cell Death Only When Applied During Reperfusion: Succinate-Mediated Mechanism of Action
Paper: PK11195 Protects From Cell Death Only When Applied During Reperfusion: Succinate-Mediated Mechanism of Action. Lea K. Seidlmayer, et al. Front Physiol. 2021;12:628508. PMC8212865, F5

Caption: Changes in utilization of glycolytic substrates and intermediates in untreated rabbit cardiac myocytes, and cardiomyocytes exposed to simulated I/R in the absence or presence of 50 μM PK11195. (A) Schematic representation of the intermediates of glycolysis, pentose phosphate pathway, glycogenolysis, and the gluconeogenesis pathway. GL/FFA cycle, glycerolipid/free fatty acid cycle; LPA, lysophosphatidic acid; 3GPP, glycerol-3-phosphate phosphatase; PPP, pentose phosphate pathway, PDH, pyruvate dehydrogenase. (B) Shown are changes in utilization of the intermediates involved in glycolysis, pentose phosphate, glycogenolysis, and the gluconeogenesis pathways measured with Biolog MitoPlates. Control rabbit cardiomyocytes were exposed to 20 min of simulated ischemia and then exposed to simulated reperfusion in the absence or presence of 50 μM PK11195. Data presented as mean ± SEM obtained from three different animals per each group. *p < 0.05 reflects a significant difference in intermediate utilization between control cardiomyocytes and cardiomyocytes exposed to simulated I/R; #p < 0.05 reflects a significance between PK11195 treated cardiomyocytes subjected to simulated I/R vs. cardiomyocytes exposed to I/R in the absence of PK11195. There was no difference between control and PK11195 at reperfusion groups.
